Organism: Homo sapiens
Source: PhosphoSitePlus regulatory sites

Modified sites with a known effect (1):
- S470 phosphorylation: VAAHRSKsHPALLLA | process: transcription, inhibited | note: inhibits DNA binding and transcription | PMID 17097062

Protein: ZNF692 (zinc finger protein 692)
Protein type: C2H2-type zinc finger protein; Transcription factor
UniProt: Q9BU19
